Curated chemical-gene interactions, Comparative Toxicogenomics Database
Organism: Mus musculus

Interactions in context:
- CYP2E1 protein results in increased abundance of the compound (PMID 31501917)
- [CYP2E1 protein results in increased metabolism of Chlorzoxazone] which results in increased abundance of the compound (PMID 31501917)
- [CYP2E1 protein results in increased metabolism of Chlorzoxazone] which results in increased chemical synthesis of the compound (PMID 30503582)

Compound: 6-hydroxychlorzoxazone (MeSH C039289)
